GSR (Homo sapiens): relations recorded in Comparative Toxicogenomics Database
Gene-to-gene relations here were derived automatically, often by joining two papers through a shared chemical. They need not mean that one gene acts on the other.

GSR catalyses a step that follows the step catalysed by AGL [PMID 1901343, 24700805]; AHR [PMID 1901343, 8738555]; FAM66C [PMID 1901343, 34418280]; FGF21 [PMID 1901343, 15902306]; G3BP1 [PMID 1901343, 35945655]; HNF1B [PMID 1901343, 32623698]; IGF1 [PMID 1901343, 29330302]; INS [PMID 1901343, 3511099, 7956951, 8725009, 8895337, 9589670 and 20 more]; KCND2 [PMID 1901343, 34418280]; LPL [PMID 1901343, 20628023]; MIR23B [PMID 1901343, 34418280]; NR1I2 [PMID 1901343, 24204015, 26616219]; PKM [PMID 1901343, 22574221]; PPARG [PMID 1901343, 32623698]; RETN [PMID 1901343, 14671216]; RNASEL [PMID 1901343, 24651439]; SGK2 [PMID 1901343, 24204015]; SLC2A1 [PMID 1901343, 21265952, 23615963]; SLC5A1 [PMID 1901343, 23927891]; TNF [PMID 1901343, 7956951, 20943792]; YWHAZ [PMID 1901343, 35945655].
GSR controls consumption of Glucose [PMID 1901343]; sodium arsenate [PMID 20025242].
GSR has its expression controlled by INS [PMID 28628672]; NFE2L2 [PMID 26577515, 26686574, 28790194]; NOG [PMID 27188386]; TGFB1 [PMID 30165855].
GSR has its state changed by ATOX1 [PMID 15359738, 32278528]; ATP7A [PMID 11350187, 14985339, 15359738, 15467011, 15923132, 21336677 and 5 more]; ATP7B [PMID 15359738, 16549536, 24368744, 24522273, 32278528]; CLDN3 [PMID 15359738, 23053666]; CLDN4 [PMID 15359738, 23053666]; FLOT1 [PMID 22669515, 25895662]; FLOT2 [PMID 22669515, 25895662]; MTHFR [PMID 15359738, 24583748]; OGA; SCO1 [PMID 15359738, 21563821]; SCO2 [PMID 15359738, 21563821, 23345593]; SELENBP1 [PMID 15359738, 23720494]; SLC31A1 [PMID 15359738, 25594011, 32278528]; SLC31A2 [PMID 15359738, 24522273]; SMIM1 [PMID 15359738, 23720494].
GSR is affected by (+)-trans-(S)-allethrin [PMID 32097678]; (-)-epigallocatechin 3-gallate [PMID 26187476]; (S)-naringenin [PMID 24561720]; 1-chloro-2,4-dinitrobenzene [PMID 20566472, 28219650]; 17beta-estradiol [PMID 30165855]; 17beta-hydroxy-5alpha-androstan-3-one [PMID 29581250]; 2,2',4,4'-Tetrabromodiphenyl ether [PMID 25305463]; 2,3,7,8-tetrachlorodibenzodioxine [PMID 12355564, 12734642, 16117125, 19085997, 21382395, 23152189]; 2,4,6-tribromophenol [PMID 31675489]; 2,4-dibromophenyl 2,4,6-tribromophenyl ether [PMID 31675489]; 2-(chloromethyl)pyridine [PMID 26198647]; 2-tert-butylhydroquinone [PMID 12572858, 24970285]; 3,3',5,5'-tetrabromobisphenol A [PMID 30951941]; 3,4-dihydroxybenzaldehyde [PMID 29665407, 29732668]; 3-isobutyl-1-methyl-7H-xanthine [PMID 28628672]; 3H-1,2-dithiole-3-thione [PMID 15946642, 18367636, 19162173, 19408115]; 4,4'-sulfonyldiphenol [PMID 32244372, 34186270]; 4-hexylbenzene-1,3-diol [PMID 12797471]; 5-fluorouracil [PMID 32752303]; Alpha-Boswellic acid; Anetholtrithion [PMID 9698089]; Arsenic [PMID 33147493, 33434570, 33736254]; Arsenic Trioxide [PMID 17258074, 19417148, 24634002, 26976014, 27041665, 30012499]; Augmentin [PMID 34767876]; Bandrowski's base [PMID 20566472].
GSR is affected by CH-223191 [PMID 23152189]; Copper; Delta(9)-tetrahydrocannabinol [PMID 32752303]; Glucose [PMID 28911973]; Illudin S [PMID 19668867]; L-ascorbic acid [PMID 28285367, 29992683]; LY294002 [PMID 26577515, 26686574]; Lactic Acid [PMID 20566472, 30851411]; Manganese [PMID 17175027]; Mercury [PMID 10798623]; N(alpha)-methyl-L-tryptophan [PMID 31054353]; N-acetyl-L-cysteine [PMID 16631525, 30951941]; N-benzyloxycarbonyl-L-leucyl-L-leucyl-L-leucinal [PMID 20061341, 33434570]; NADP [PMID 17937621, 19668867]; Resveratrol [PMID 12002526, 12569576, 12797471, 16169743, 23557933, 24398169]; S-(1,2-dichlorovinyl)-L-cysteine [PMID 35811015]; SB 203580 [PMID 22197970]; Silver [PMID 27113704]; Thioctic Acid [PMID 23649336, 32061150]; Trolox [PMID 31125207]; acetaminophen glutathione conjugate [PMID 24038001]; acrylamide [PMID 21777647, 22841601, 32763439]; all-trans-retinoic acid [PMID 17169568, 33167477]; allyl isothiocyanate [PMID 17937621]; alpha-hexylcinnamaldehyde [PMID 20566472].
GSR is affected by alpha-naphthoflavone [PMID 23152189]; alternariol [PMID 25827405]; atrazine [PMID 21333729, 22378314, 23070809, 23132811, 29908168]; azathioprine [PMID 26198647]; azoxystrobin [PMID 33512557]; benzo[a]pyrene [PMID 11033230, 16117125, 18057710, 18338764, 18816296, 19770486 and 14 more]; benzoic acid [PMID 20566472]; benzyl isothiocyanate [PMID 17937621]; beta-naphthoflavone [PMID 32858204]; bisphenol A [PMID 21786754, 25181051, 26049153, 29275510, 29458080, 30248606 and 10 more]; bisphenol F [PMID 28628672, 32244372, 34186270]; bortezomib [PMID 20977926]; bromoacetate [PMID 19753638]; cadmium atom [PMID 18061332]; cadmium dichloride [PMID 12760830, 16962696, 17262218, 18414974, 18548748, 18561905 and 20 more]; cadmium sulfide [PMID 27866839]; caffeic acid [PMID 19442820]; cannabidiol [PMID 18929579, 32752303]; carbamate ester [PMID 19111005]; carbonyl cyanide p-trifluoromethoxyphenylhydrazone [PMID 16039398]; carmustine [PMID 2116959, 2373173, 3421708, 3505239, 10445391, 12433058 and 14 more]; carnosic acid [PMID 25446857, 26577515, 26686574]; carnosine [PMID 32745495]; celastrol [PMID 28984147]; chloric acid [PMID 21569832].
GSR is affected by chlorite [PMID 27478981]; chloroacetaldehyde [PMID 25596134]; chlorpyrifos [PMID 23850137]; cidofovir anhydrous [PMID 25596134]; cinnamaldehyde [PMID 19000754, 28219650]; cinnamyl alcohol [PMID 20566472]; cisplatin [PMID 21640567, 22271272, 22987311, 25184746, 25450742, 25596134 and 5 more]; clavulanic acid [PMID 34767876]; clodronic acid [PMID 25596134]; cobalt dichloride [PMID 19320972, 24386269, 24612858]; coniferyl aldehyde [PMID 26275128]; copper(II) chloride [PMID 32745495]; copper(II) oxide [PMID 19699289, 20600438]; copper(II) sulfate [PMID 19549813, 19945177]; curcumin [PMID 36924976]; cyclosporin A [PMID 18172885, 19391111, 25418342, 25562108, 33710703]; cyfluthrin [PMID 31330490]; cylindrospermopsin [PMID 32244372]; decabromodiphenyl ether [PMID 31675489]; deguelin [PMID 33512557]; dexamethasone [PMID 22291955, 23704983, 28628672, 34197882, 37467946]; dibenziodolium [PMID 33577942]; dioxygen [PMID 25596134]; disodium selenite [PMID 21215776]; disulfiram [PMID 20566472].
GSR is affected by dorsomorphin [PMID 27188386]; doxorubicin [PMID 15909818, 16160061]; emodin [PMID 22271272]; enzyme inhibitor [PMID 23301498]; ethanol [PMID 20020850, 20923693, 21086752, 28412402, 32151596, 35156864]; eugenol [PMID 20566472]; ferric oxide [PMID 11033230]; furans [PMID 28911973]; gallocatechin [PMID 26187476]; genistein [PMID 16705744]; glutaraldehyde [PMID 19490936]; glutathione [PMID 24038001]; glutathione disulfide [PMID 19668867]; hemin [PMID 33434570]; hexachlorocyclohexane [PMID 24349563, 26198647]; hexadecanoic acid [PMID 33736254]; hexane [PMID 20566472]; homocysteine [PMID 22964297]; hydrogen peroxide [PMID 15336504, 17079028, 23410634, 28285367]; hydroxytyrosol [PMID 21777647]; hypochlorous acid [PMID 36924976]; idarubicin [PMID 19490936]; ifosfamide [PMID 25596134]; indirubin-3'-monoxime [PMID 18958680]; indometacin [PMID 28628672].
GSR is affected by irofulven [PMID 19668867]; isocyanates [PMID 19111005]; isoeugenol [PMID 20566472]; ivermectin [PMID 32959892]; juglone [PMID 29992683]; lipopolysaccharide [PMID 22777745, 31059760]; manganese(II) chloride [PMID 17175027]; mangiferin [PMID 28071871]; melatonin [PMID 25903262]; menadione [PMID 23410634]; mercury dibromide [PMID 26272509, 27188386]; mercury dichloride [PMID 23650045, 24751971, 25600690, 26215012, 33460233]; methyl salicylate [PMID 20566472]; methylarsonous acid [PMID 20886546]; methylmercury chloride [PMID 20061341, 23458150, 26976014, 28001369]; methylmercury compound [PMID 24941299, 28071871]; microcystin-LR [PMID 19720136, 32061150]; motexafin gadolinium [PMID 16357179]; naringin [PMID 23650045]; nickel sulfate [PMID 20566472]; obeticholic acid [PMID 26655953, 27939613]; oxidopamine [PMID 25446857]; ozone [PMID 16330353, 27206323]; p-chloromercuribenzoic acid [PMID 26272509, 27188386]; paracetamol [PMID 15707775, 17202758, 17202762, 19932728, 22093918, 22683606 and 8 more].
GSR is affected by paraquat [PMID 10699569, 20553223, 24141985, 24561720, 25724285, 30185695 and 1 more]; patulin [PMID 21964610, 33577942]; perfluorooctane-1-sulfonic acid [PMID 19468714]; perfluorooctanoic acid [PMID 19468714, 26879310]; pesticide [PMID 29893964]; phenanthrene [PMID 20238386]; phenethyl isothiocyanate [PMID 17937621]; phenylmercury acetate [PMID 26272509, 27188386]; polycyclic arene [PMID 22579512]; potassium bromate [PMID 22012894, 25213677, 33219891]; potassium chromate [PMID 7753043]; potassium dichromate [PMID 1512015, 9194422, 9492363, 15854231, 20203132, 21681464 and 3 more]; propan-2-ol [PMID 20566472]; pterostilbene [PMID 25341683]; pyrovalerone [PMID 28578026]; quartz [PMID 27917503]; quercetin [PMID 9920463, 16126241, 22197970, 23132811, 25578686, 27113704]; reactive oxygen species [PMID 25800948]; riboflavin [PMID 16109485]; ribonucleotide; rotenone [PMID 33512557, 36586010]; rutin [PMID 15782287]; ruxolitinib [PMID 30012499]; selenic acid [PMID 21215776]; selenomethionine [PMID 21215776].
GSR is affected by silibinin [PMID 20600218, 25903262]; silicon carbide [PMID 20655996]; silicon dioxide [PMID 19699289, 25895662]; sodium arsenite [PMID 7606044, 10996542, 12441363, 14691202, 16931443, 17624716 and 38 more]; sodium dodecyl sulfate [PMID 20566472]; sodium nitrite [PMID 26231821]; sulforaphane [PMID 17937621, 19303893, 26833863, 28710020, 31838189]; syringic acid [PMID 33548266]; tert-butyl hydroperoxide [PMID 15003993, 15336504, 15849717, 16126241, 17427263, 23410634 and 1 more]; testosterone [PMID 20589735]; tetrathiomolybdate(2-) [PMID 19323979]; thapsigargin [PMID 19442820]; thifluzamide [PMID 33512557]; thiostrepton [PMID 22321511]; titanium dioxide [PMID 27234316, 35973603]; triclosan [PMID 31714634]; usnic acid [PMID 22777745, 27369375]; valproic acid [PMID 23179753, 28001369, 29154799]; vanillin [PMID 37336463]; withaferin A; zinc acetate [PMID 16357179]; zinc pyrithione [PMID 21424779].